Organism: Dipodillus campestris (North African gerbil) (Gerbillus campestris)

Sub-pathway: AMP from adenine
Step 1 of 1: Adenine phosphoribosyltransferase, gene APRT, UniProt Q64414, EC 2.4.2.7
  AMP + diphosphate = 5-phospho-alpha-D-ribose 1-diphosphate + adenine [RHEA:16609]
  Location: Cytoplasm
  Evidence for the pathway: by similarity

Pathway: AMP biosynthesis via salvage pathway (purine metabolism) in Dipodillus campestris (North African gerbil) (Gerbillus campestris).
